Adenosine
Organism: Homo sapiens
Source: HPMR, subsubclass

Members (4):
- ADORA1, ADORA2A, ADORA2B, ADORA3